Gautam2020-Metabolic network of Thermotoga sp. Strain RQ7 (BioModels BIOMD0000001092): Glycolysis / Gluconeogenesis
Organism: Thermotoga sp. RQ7
7 reactions and 6 genes.
The model assigns no subsystems; reactions are grouped by the KEGG pathway of their KEGG reaction, so a group may be only a fragment of its pathway.

1. S Lactate NAD oxidoreductase c (LDH_L), EC 1.1.1.27
   NAD + L_Lactate <=> H + NADH; Nicotinamide adenine dinucleotide - reduced + Pyruvate  (cytosol)
   Genes: TRQ7_RS05350

2. D glyceraldehyde 3 phosphate NAD oxidoreductase phosphorylating c (GAPD), EC 1.2.1.12, 1.2.1.59
   Phosphate + NAD + Glyceraldehyde3_phosphate <=> H + NADH; Nicotinamide adenine dinucleotide - reduced + 1 3 Bisphospho D glycerate  (cytosol)
   Genes: TRQ7_RS01220

3. ATP 3 phospho D glycerate 1 phosphotransferase c (PGK), EC 2.7.2.3
   ATP + 3_Phosphoglycerate <=> ADP + 1 3 Bisphospho D glycerate  (cytosol)
   Genes: TRQ7_RS01215

4. Triose-phosphate isomerase (TPI), EC 5.3.1.1
   Glycerone_phosphate <=> Glyceraldehyde3_phosphate  (cytosol)
   Genes: TRQ7_RS01215

5. 2 Phospho D glycerate 2 3 phosphomutase c (PGM), EC 5.4.2.1, 5.4.2.11, 5.4.2.12
   2 Phospho D glycerate <=> 3_Phosphoglycerate  (cytosol)
   Genes: TRQ7_RS06160

6. 2 phospho D glycerate hydro lyase phosphoenolpyruvate forming c (ENO), EC 4.2.1.11
   2 Phospho D glycerate <=> H2O + Phosphoenolpyruvate  (cytosol)
   Genes: TRQ7_RS00250

7. ATP pyruvate 2 O phosphotransferase c (PYK), EC 2.7.1.40
   H + ADP + Phosphoenolpyruvate => ATP + Pyruvate  (cytosol)
   Genes: TRQ7_RS03795